Regulon: LexA regulon
Organism: Listeria monocytogenes EGD-e
Source: CollecTF
Regulator gene: Q8Y7H7, LexA family transcriptional regulator

Repressed targets (28):
Operon lmo1302 to lmo1303
  - lmo1302, LexA family transcriptional regulator: site AAAAAGAATGTATGTTCGCTT at NC_003210.1:1330984-1331004, DNA-array expression analysis, Motif-discovery, qRT-PCR [RNA], PMID 19892760; site AAAGCGAACATACATTCTTTT at NC_003210.1:1330983-1331003, DNA-array expression analysis, Motif-discovery, qRT-PCR [RNA], PMID 19892760; site TGTACGAACGGTTGTTCTATA at NC_003210.1:1330955-1330975, DNA-array expression analysis, Motif-discovery, qRT-PCR [RNA], PMID 19892760
  - lmo1303, cell division suppressor
- recA (lmo1398), recombinase A: site AATACGAATAAATGTTCGCTT at NC_003210.1:1425278-1425298, DNA-array expression analysis, Motif-discovery, qRT-PCR [RNA], PMID 19892760
Operon lmo1421 to lmo1422
  - lmo1421, glycine/betaine ABC transporter ATP-binding protein: site ATATAGAACATACATTCGATT at NC_003210.1:1451771-1451791, DNA-array expression analysis, Motif-discovery, qRT-PCR [RNA], PMID 19892760
  - lmo1422, glycine/betaine ABC transporter permease
- lmo1975, DNA polymerase IV: site AATAAGAACGCTTGTTCGTTT at NC_003210.1:2048531-2048551, DNA-array expression analysis, Motif-discovery, qRT-PCR [RNA], PMID 19892760
Operon lmo0157 to lmo0158
  - lmo0157, ATP-dependent helicase: site GTTGCGAACGTAGGTTCTGTG at NC_003210.1:153552-153572, DNA-array expression analysis, Motif-discovery, PMID 19892760
  - lmo0158, hypothetical protein
- dnaE (lmo1574), DNA polymerase III subunit alpha: site AACACGAACACACTTTCTTTT at NC_003210.1:1616877-1616897, DNA-array expression analysis, Motif-discovery, PMID 19892760
Operon lmo1640 to lmo1638
  - lmo1640: site AAACAGAACATATGTTTTATC at NC_003210.1:1684488-1684508, DNA-array expression analysis, Motif-discovery, PMID 19892760
  - lmo1639, DNA-3-methyladenine glycosidase
  - lmo1638, hypothetical protein
Operon lmo1759 to lmo1758
  - pcrA (lmo1759), ATP-dependent DNA helicase: site AATAAGAACAAATGTTTGTAT at NC_003210.1:1832200-1832220, DNA-array expression analysis, Motif-discovery, PMID 19892760
  - ligA (lmo1758), NAD-dependent DNA ligase LigA
Operon lmo2222 to lmo2220
  - lmo2222, hypothetical protein: site AATAAGAACGTATATTCGGTT at NC_003210.1:2312716-2312736, DNA-array expression analysis, Motif-discovery, PMID 19892760
  - lmo2221, hypothetical protein
  - lmo2220, 3'-5' exoribonuclease
Operon lmo2268 to lmo2265
  - addB (lmo2268), ATP-dependent deoxyribonuclease subunit B: site AATAAAAACATATGTTCGGTG at NC_003210.1:2359807-2359827, DNA-array expression analysis, Motif-discovery, PMID 19892760
  - lmo2267, ATP-dependent deoxyribonuclease subunit A
  - lmo2266, hypothetical protein
  - lmo2265, hypothetical protein
- lmo2271: site TTCAAGAACGTTTGTTCGTAT at NC_003210.1:2361165-2361185, DNA-array expression analysis, Motif-discovery, PMID 19892760
- int (lmo2332), integrase: site AAAAAGAACGTATGTGCGAAA at NC_003210.1:2400976-2400996, DNA-array expression analysis, Motif-discovery, PMID 19892760
Operon lmo2489 to lmo2488
  - uvrB (lmo2489), excinuclease ABC subunit B: site AATGCGAAAATATGTTCGGTT at NC_003210.1:2567589-2567609, DNA-array expression analysis, Motif-discovery, PMID 19892760
  - uvrA (lmo2488), excinuclease ABC subunit A
Operon lmo2675 to lmo2676
  - lmo2675: site AATAAGAACATTTGTTCGTAT at NC_003210.1:2747002-2747022, DNA-array expression analysis, Motif-discovery, PMID 19892760
  - lmo2676, DNA polymerase IV
- lmo2828: site TTTAAGAACGTTTGTTCGTAT at NC_003210.1:2916121-2916141, DNA-array expression analysis, Motif-discovery, PMID 19892760
